OptFlux repository model AraGEM: photons
Organism: Arabidopsis thaliana
1 reaction.

- hv_ext [external] -> hv_p [plastid]. Ex16, no gene assigned.